PGAM1 (Homo sapiens): relations recorded in HumanCyc
The pairs below are inferred automatically from reactions and complexes. Any citations are for those, not for the pair itself.

PGAM1 catalyses a step that follows the step catalysed by GLYCTK [PMID 2543188]; PGM2L1 [PMID 2543188, 2846554, 4827367, 8447317, 15710582, 17804405 and 1 more].
PGAM1 catalyses a step that precedes the step catalysed by PHGDH [PMID 254224, 2543188, 10713460, 11751922, 15949708, 17052986 and 2 more].